# small nucleolar RNA SNORD43
KEGG ortholog K26300
Symbol: SNORD43, U43

[Functional classification]
- KEGG Orthology (KO) > Brite Hierarchies > Protein families: genetic information processing > Ribosome biogenesis
- KEGG Orthology (KO) > Brite Hierarchies > RNA family > Non-coding RNAs
- Ribosome biogenesis > Related small nucleolar RNAs > Box C/D snoRNAs > SnoRNAs act as guides for 2'-O-ribose methylation
- Non-coding RNAs > Small non-coding RNA > Small nucleolar RNA

[Genes in model organisms]
- Homo sapiens (human): 124900308, 124900491, SNORD43
- Mus musculus (house mouse): Snord43
- Rattus norvegicus (rat): Snord43

[References]
- Kiss-Laszlo Z et al. Site-specific ribose methylation of preribosomal RNA: a novel function for small nucleolar RNAs. Cell 85:1077-88 (1996) PMID:8674114
